Phosphoglycerate mutase (gene PGAM1, UniProt Q6P6D7, HMDBP09161, locus 10q25.3)

Organism: Homo sapiens
Type: enzyme
General function: Involved in catalytic activity
Domains: PGAM (PF00300)

Associated metabolites
2-Phosphoglyceric acid

Gene Ontology
Function: catalytic activity; isomerase activity; intramolecular transferase activity; intramolecular transferase activity, phosphotransferases
Process: metabolic process; small molecule metabolic process; alcohol metabolic process; monosaccharide metabolic process; hexose metabolic process; glucose metabolic process; glucose catabolic process; glycolysis

References
PMID 15489334